# Vitamin D3
Organism: Homo sapiens

Receptors in cell-cell communication lists:
VDR (Vitamin D3 receptor): listed by MEBOCOST, MetaLinksDB; metabolite nuclear receptor; metabolite binding; score 996; metabolite activation
CD36 (Platelet glycoprotein 4): listed by MEBOCOST; metabolite receptor; transporter
GOT2 (Aspartate aminotransferase, mitochondrial): listed by MEBOCOST; metabolite transporter
TLR2 (Toll-like receptor 2): listed by MetaLinksDB; metabolite activation; score 904